# GART
Type: protein
Organism: Homo sapiens
Identifier: P22102
Protein name: Trifunctional purine biosynthetic protein adenosine-3

Targets:
1. GART up-regulates the quantity of (6S)-5,6,7,8-tetrahydrofolate(2-) (small molecule) by chemical modification. PMID 11381136
2. GART up-regulates the quantity of 5-amino-1-(5-phosphonato-beta-D-ribosyl)imidazol-3-ium (small molecule) by chemical modification. PMID 33179964
3. GART up-regulates the quantity of N(1)-(5-phospho-beta-D-ribosyl)glycinamide(1-) (small molecule) by chemical modification. PMID 34283828
4. GART up-regulates the quantity of N(2)-formyl-N(1)-(5-phospho-beta-D-ribosyl)glycinamide(2-) (small molecule) by chemical modification. PMID 33179964
5. GART down-regulates the quantity of 10-formyltetrahydrofolate(2-) (small molecule) by chemical modification. PMID 11381136
6. GART down-regulates the quantity of 2-formamido-N(1)-(5-O-phosphonato-beta-D-ribosyl)acetamidine (small molecule) by chemical modification. PMID 33179964
7. GART down-regulates the quantity of 5-phospho-beta-D-ribosylaminium(1-) (small molecule) by chemical modification. PMID 34283828
8. GART down-regulates the quantity of N(1)-(5-phospho-beta-D-ribosyl)glycinamide(1-) (small molecule) by chemical modification. PMID 34283828
9. GART down-regulates the quantity of glycine (small molecule) by chemical modification. PMID 34283828